Type: protein
Organism: Homo sapiens

Targets:
[this protein] down-regulates the activity of MTOR by binding. PMID 19446321
[this protein] down-regulates the activity of mTORC1 (complex) by binding. PMID 19446321
[this protein] down-regulates the activity of mTORC2 (complex) by binding. PMID 19446321
[this protein] is a component of mTORC1 (complex). PMID 25628925
[this protein] is a component of mTORC2 (complex). PMID 25628925

Regulator: DEPTOR
Identifier: Q8TB45
Protein name: DEP domain-containing mTOR-interacting protein